Drug: Alogliptin benzoate (JAN/USAN)
KEGG drug D06553
Also called: Vipidia (TN); Nesina (TN)

Properties:
- Formula: C18H21N5O2. C7H6O2
- Exact mass: 461.2063
- Mol weight: 461.51

Efficacy:
- Antidiabetic, Dipeptidyl peptidase-4 (DPP-4) inhibitor

Diseases:
- Type 2 diabetes mellitus

Targets:
- DPP4 (CD26)

Pathways of the targets:
- Protein digestion and absorption (hsa04974)

Class:
- Antidiabetic agent
- DG02044  Hypoglycemic agent
- DG01601  DPP-4 inhibitor

Classification:
- Anatomical Therapeutic Chemical (ATC) classification > A ALIMENTARY TRACT AND METABOLISM > A10 DRUGS USED IN DIABETES > A10B BLOOD GLUCOSE LOWERING DRUGS, EXCL. INSULINS > A10BH Dipeptidyl peptidase 4 (DPP-4) inhibitors > A10BH04 Alogliptin
- USP drug classification > Blood Glucose Regulators > Antidiabetic Agents > Dipeptidyl Peptidase-4 (DPP-4) Inhibitor > Alogliptin
- Therapeutic category of drugs in Japan > 3  Agents affecting metabolism > 39  Other agents affecting metabolism > 396  Antidiabetic agents > 3969  Others
- Drug groups > Antidiabetic agent > DG02044  Hypoglycemic agent > DG01601  DPP-4 inhibitor
- Drug classes > Antidiabetic agent > DG01601  DPP-4 inhibitor
- Drug classes > Antidiabetic agent > DG02044  Hypoglycemic agent
- Target-based classification of drugs > Peptidases and inhibitors > Serine peptidases > Prolyl oligopeptidase family > DPP4 (CD26)
- New drug approvals in the USA [br08319.html] > New molecular entities and new therapeutic biological products
- New drug approvals in Europe [br08329.html] > European public assessment reports (EPAR) authorised medicine
- New drug approvals in Japan [br08318.html] > Drugs with new active ingredients
- New drug approvals in the USA, Europe and Japan [br08328.html] > Approval dates by FDA, EMA and PMDA

Comment:
- Treatment of type 2 diabetes
- Therapeutic category: 3969
- ATC code: A10BH04
- Product: D06553<JP/US>
- Product (mixture): D10159<JP/US> D10253<JP/US>

Cross-references:
- CAS: 850649-62-6
- PubChem: 47208209
- LigandBox: D06553
